Reaction: NADH + methanesulfonate + O2 = formaldehyde + sulfite + NAD(+) + H2O
Mass and charge balanced.
Compounds:
- NADH (MNXM10; chebi:57945), C21H27N7O14P2, charge -2, SMILES NC(=O)C1=CN([C@@H]2O[C@H](COP(=O)([O-])OP(=O)([O-])OC[C@H]3O[C@@H](N4C=NC5=C4N=CN=C5N)[C@H](O)[C@@H]3O)[C@@H](O)[C@H]2O)C=CC1
- methanesulfonate (MNXM1485; chebi:25224), CH3O3S, charge -1, SMILES [H]C([H])([H])S(=O)(=O)[O-]
- O2 (MNXM735438; chebi:15379), O2, charge 0, SMILES O=O
- formaldehyde (MNXM1364673; chebi:16842), CH2O, charge 0, SMILES [H]C([H])=O
- sulfite (MNXM726339; chebi:17359), O3S, charge -2, SMILES O=S([O-])[O-]
- NAD(+) (MNXM8; chebi:57540), C21H26N7O14P2, charge -1, SMILES NC(=O)C1=CC=C[N+]([C@@H]2O[C@H](COP(=O)([O-])OP(=O)([O-])OC[C@H]3O[C@@H](N4C=NC5=C4N=CN=C5N)[C@H](O)[C@@H]3O)[C@@H](O)[C@H]2O)=C1
- H2O (WATER; mnx:WATER), H2O, charge 0, SMILES [H]O[H]

The same reaction in each source database:
- KEGG: Methanesulfonic acid + NADH + H+ + Oxygen <=> Formaldehyde + NAD+ + Sulfite + H2O
- MetaCyc: methanesulfonate + dioxygen + NADH => formaldehyde + sulfite + NAD+ + H2O
- Rhea: methanesulfonate + NADH + O2 = sulfite + formaldehyde + NAD(+) + H2O
- ModelSEED: NADH + O2 + H+ + methanesulfonate = H2O + NAD + Formaldehyde + Sulfite

Names: methanesulfonate,NADH:oxygen oxidoreductase; MSA monooxygenase; MSAMO; MsmABC; R09513; mesylate monooxygenase; mesylate,reduced-FMN:oxygen oxidoreductase; methanesulfonate monooxygenase; methanesulfonic acid monooxygenase; methanesulfonate monooxygenase (NADH)
EC numbers: 1.14.13.111 (methanesulfonate monooxygenase (NADH))
Source identifiers: KEGG R09513, MetaCyc RXN-9770, Rhea 26077, ModelSEED rxn16355
MetaNetX MNXR112933
